cupric chloride
Saccostrea glomerata, Comparative Toxicogenomics Database, MeSH C029892

Cupric chloride results in decreased expression of mRNA:
- DEF, FCN1, HSP70, MT (PMID 23545341)

Cupric chloride results in decreased expression of protein:
- ACTB, DDX4, MDH1 (PMID 22030410)

Cupric chloride results in increased expression of protein:
- HSP70 (PMID 22030410)
